Organism: Methylomonas sp

Member: 4,4'-diapolycopene aldehyde oxidase, gene ald, UniProt Q4VKV0, EC 1.2.99.10
  all-trans-4,4'-diapolycopen-4-al + A + H2O = all-trans-4,4'-diapolycopen-4-oate + AH2 + H(+) [RHEA:44716] PMID:15933032
  all-trans-4,4'-diapolycopene-4,4'-dial + 2 A + 2 H2O = all-trans-4,4'-diapolycopene-4,4'-dioate + 2 AH2 + 2 H(+) [RHEA:42380] PMID:15933032
  Function: Involved in the biosynthesis of C30 carotenoids. Catalyzes the oxidation of 4,4'-diapolycopene-4,4'-dial to yield 4,4'-diapolycopene-4,4'-dioic acid. Also able to catalyze the oxidation of 4,4'-diapolycopen-4-al to yield 4,4'-diapolycopen-4-oic acid.
  Evidence for the pathway: curator inference (PMID:15933032)
Member: 4,4'-diapophytoene desaturase (4,4'-diapolycopene-forming), gene crtN, UniProt Q4VKV1, EC 1.3.8.2
  15-cis-4,4'-diapophytoene + 4 FAD + 4 H(+) = all-trans-4,4'-diapolycopene + 4 FADH2 [RHEA:31391] PMID:15933032
  Function: Involved in the biosynthesis of C30 carotenoids. Catalyzes four successive dehydrogenation reactions that lead to the introduction of four double bonds into 4,4'-diapophytoene (dehydrosqualene) to yield 4,4'-diapolycopene.
  Evidence for the pathway: curator inference (PMID:15933032)
Member: 4,4'-diapolycopene oxygenase, gene crtNb, UniProt Q4VKU9, EC 1.14.99.44, 1.14.99.-
  all-trans-4,4'-diapolycopene + 4 AH2 + 4 O2 = all-trans-4,4'-diapolycopene-4,4'-dial + 4 A + 6 H2O [RHEA:31019] PMID:15933032
  all-trans-4,4'-diaponeurosporene + 2 AH2 + 2 O2 = 4,4'-diaponeurosporenal + 2 A + 3 H2O [RHEA:56104] PMID:15933032
  Cofactors: FAD
  Evidence for the pathway: curator inference (PMID:15933032)

Pathway: Carotenoid biosynthesis in Methylomonas sp.
